Subunit: AIF1L
Organism: Homo sapiens

Complexes listed under this subunit:
1. AIF1L x4 [PDB; PDB:2jjz]